Partial enlargement of the pathway-act network analysis between PM2.5-100 μg/ml treatment with the control group of the hEROs at 3 weeks
The Impact of Particulate Matter (PM2.5) on Human Retinal Development in hESC-Derived Retinal Organoids. Yuxiao Zeng, et al. Front Cell Dev Biol. 2021;9:607341. PMC7907455, F7

Partial enlargement of the pathway-act network analysis between PM2.5-100 μg/ml treatment with the control group of the hEROs at 3 weeks. Each node represents a signaling pathway. Arrows represent interactive relationships between two signaling pathways. The size and color of the circle represent the significance of the difference between the groups in the KEGG pathway. The circular red shades represent the clustering coefficients. A darker color indicates more strongly associated pathways. The direction of the arrow represents the upstream and downstream relationship of the path.
